# Ski (Ski proto-oncogene)

Organism: Rattus norvegicus
Source: PhosphoSitePlus regulatory sites

Modified sites with a known effect (1):
- S382 phosphorylation: LSAFRPWsPAVSASE | function: protein stabilization; molecular association, regulation; ubiquitination; intracellular localization | process: autophagy, inhibited; transcription, inhibited | protein binding: RNF111 (disrupted) | note: inhibits ubiquitination | PMID 34390788

Protein type: Cell cycle regulation; Oncoprotein; Transcription, coactivator/corepressor; Ubiquitin conjugating system
UniProt: XP_017449382
